C1y-C8y:*-*:C1z+C2y+O1a-C8y+C8y+O1a; C1z-C8y:O1a-*:C1b+C1y+C8y-C1b+C8y+C8y
KEGG reaction class RC03370 (atom-type changes at the reaction centre, the different atoms and the matched atoms)

Substrate-product pairs:
  Aurachin B / 3,4-Dihydroxy-2-methy-4-[(2E,6E)-farnesyl]-3,4-dihydroquinoline 1-oxide

Reactions:
  Aurachin B + H2O <=> 3,4-Dihydroxy-2-methy-4-[(2E,6E)-farnesyl]-3,4-dihydroquinoline 1-oxide (R11148)
